Possible Homo sapiens genes, matched automatically to the figure's text: PRKAG1, PRKAG3, CAMKK2, PRKAB2, PRKAB1, TNF, PRKAG2, PRKAA2, PRKAA1

Caption: Proposed model of 2-AG action in stressed cardiomyocytes. Inflammation (induced by TNFα) and lipid oversupply (FFA) perturbs insulin sensitivity and restricts glucose uptake in cardiomyocytes in the long term, leading to DCM. The endocannabinoid 2-AG, via CB1R and CaMKKβ, activates the AMPK signaling pathway to inhibit inflammation, restore insulin sensitivity, and facilitate glucose uptake in cardiomyocytes, implying that 2-AG treatment can be a viable therapeutic approach to restore cardiometabolic homeostasis via energy balance in IR.
Paper: 2-Arachidonoylglycerol ameliorates inflammatory stress-induced insulin resistance in cardiomyocytes. Dipanjan Chanda, et al. J Biol Chem. 2017 Apr 28;292(17):7105-7114. PMC5409477, F6
Pathway figure: Proposed model of 2-AG action in stressed cardiomyocytes
